MNXR108622: 3-phosphonopyruvate carboxy-lyase

Reaction: 3-phosphonopyruvate + H(+) = CO2 + phosphonoacetaldehyde
Mass and charge balanced.
Compounds:
- 3-phosphonopyruvate (MNXM1215; chebi:71402), C3H3O6P, charge -2, SMILES O=C([O-])C(=O)CP(=O)([O-])O
- H(+) (MNXM1; mnx:PROTON), H, charge 1, SMILES [H+]
- CO2 (MNXM13; chebi:16526), CO2, charge 0, SMILES O=C=O
- phosphonoacetaldehyde (MNXM803; chebi:58383), C2H4O4P, charge -1, SMILES O=CCP(=O)([O-])O
EC numbers: 4.1.1.82 (phosphonopyruvate decarboxylase)

The same reaction in each source database:
- KEGG R04053 (3-phosphonopyruvate carboxy-lyase): 3-Phosphonopyruvate <=> Phosphonoacetaldehyde + CO2
- MetaCyc 4.1.1.82-RXN: H+ + 3-phosphonopyruvate => phosphonoacetaldehyde + CO2
- Rhea 20768: 3-phosphonopyruvate + H(+) = phosphonoacetaldehyde + CO2
- SABIO-RK 3786: 3-Phosphonopyruvate = CO2 + 2-Phosphonoacetaldehyde
- ModelSEED rxn02845 (3-phosphonopyruvate carboxy-lyase; 3-phosphonopyruvate carboxy-lyase (2-phosphonoacetaldehyde-forming); R04053; phosphonopyruvate decarboxylase): H+ + 3-Phosphonopyruvate = CO2 + Phosphonoacetaldehyde
